Organism: Mus musculus

Ligands in cell-cell communication lists:
Itgal+Itgb2: listed by Baccin 2020; membrane ligand; curators' verdict: correct; PMID 25720421
Itgam (Integrin alpha-M): listed by NicheNet v1; most lists have ligand and receptor the other way round; predicted
Itgb2 (Integrin beta-2): listed by NicheNet v1; most lists have ligand and receptor the other way round; predicted
Tnfsf9 (Tumor necrosis factor ligand superfamily member 9): listed by NicheNet v1; predicted

Receptor: Icam2
Protein name: Intercellular adhesion molecule 2